Members of one enzyme class:

- In ketonic substances

These make up enzyme class EC 3.7.-.-: Hydrolases > Acting on carbon-carbon bonds.
